MNXR202766: reaction in the MetaNetX namespace

Reaction: (S)-2-amino-6-oxohexanoate + (1-deoxy-D-fructos-1-yl)amine + H2O2 = N(6)-(1-deoxy-beta-D-fructopyranos-1-yl)-L-lysine + O2 + H2O
Mass and charge balanced.
Compounds:
- (S)-2-amino-6-oxohexanoate (MNXM1364547; chebi:58321), C6H11NO3, charge 0, SMILES [NH3+][C@@H](CCCC=O)C(=O)[O-]
- (1-deoxy-D-fructos-1-yl)amine (MNXM1409476; chebi:228165), C6H14NO5, charge 1, SMILES [NH3+]CC(=O)[C@@H](O)[C@H](O)[C@H](O)CO
- H2O2 (MNXM732620; chebi:16240), H2O2, charge 0, SMILES [H]OO[H]
- N(6)-(1-deoxy-beta-D-fructopyranos-1-yl)-L-lysine (MNXM1409479; chebi:228168), C12H25N2O7, charge 1, SMILES [NH3+][C@@H](CCCC[NH2+]C[C@@]1(O)OC[C@@H](O)[C@@H](O)[C@@H]1O)C(=O)[O-]
- O2 (MNXM735438; chebi:15379), O2, charge 0, SMILES O=O
- H2O (WATER; mnx:WATER), H2O, charge 0, SMILES [H]O[H]

The same reaction in each source database:
- Rhea 77895: N(6)-(1-deoxy-beta-D-fructopyranos-1-yl)-L-lysine + O2 + H2O = (1-deoxy-D-fructos-1-yl)amine + (S)-2-amino-6-oxohexanoate + H2O2
